MNXR178693: TRANS-RXNAVI-26408.ce.brachyexp.CPD-479_CPD-479

Reaction: 4-methylsulfanyl-2-oxobutanoate [side 1] = 4-methylsulfanyl-2-oxobutanoate [side 2]
Mass and charge balanced. Transport between compartments.
Compounds:
- 4-methylsulfanyl-2-oxobutanoate (MNXM276; chebi:16723), C5H7O3S, charge -1, SMILES CSCCC(=O)C(=O)[O-]

The same reaction in each source database:
- ModelSEED rxn29353 (TRANS-RXNAVI-26408.ce.brachyexp.CPD-479_CPD-479): 4-methylthio 2-oxobutyrate [outside] = 4-methylthio 2-oxobutyrate [inside]
